Pathway: L-proline biosynthesis
Organism: Rhodopseudomonas palustris (strain BisB5)

Class: Amino-acid biosynthesis

Sub-pathway: L-glutamate 5-semialdehyde from L-glutamate
Step 1 of 2: Glutamate 5-kinase, gene proB (RPD_0574), UniProt Q13DM7, EC 2.7.2.11
  L-glutamate + ATP = L-glutamyl 5-phosphate + ADP [RHEA:14877]
  Location: Cytoplasm
  Evidence for the pathway: by sequence model
Step 2 of 2: Gamma-glutamyl phosphate reductase, gene proA (RPD_0571), UniProt Q13DN0, EC 1.2.1.41
  L-glutamate 5-semialdehyde + phosphate + NADP(+) = L-glutamyl 5-phosphate + NADPH + H(+) [RHEA:19541]
  Location: Cytoplasm
  Function: Catalyzes the NADPH-dependent reduction of L-glutamate 5-phosphate into L-glutamate 5-semialdehyde and phosphate. The product spontaneously undergoes cyclization to form 1-pyrroline-5-carboxylate.
  Evidence for the pathway: by sequence model
